Operon: rlmD
Species: Escherichia coli K-12 MG1655
Database: RegulonDB 14.5
Location: 2913699-2915000, reverse strand
Promoter sequences: the transcription start is the capital letter

Genes in order:
1. rlmD (b2785): 23S rRNA m5U1939 methyltransferase

Transcription units:
- rlmD, from promoter rlmDp, start -43 from rlmD, sequence gccaggatcagaatcatcatgcgtgcgcgcaggctgtagttggtcatggagttccgttatGggacaattaaggtcacactg. Weak evidence.
